Organism: Homo sapiens

Regulation collected from pathway and interaction resources:
- CD86 (T-lymphocyte activation antigen CD86) activates [this gene product] [BioGRID, CellChatDB, CellPhoneDB, CellTalkDB, HINT, HPRD, ICELLNET, IntAct, KEGG, KEGG-MEDICUS, LRdb, Lit-BM-17, SPIKE, Wang, Wojtowicz2020, connectomeDB2020, iTALK; PMID 11279501, 23954143, 21530327, 23223433, 21982860, 11021528, 11162656, 12071705, 12582153, 12606712, 7513726, 7694153, 10583602, 11976720, 25241761, 22437870, 17145710, 9856951]
- CD80 (T-lymphocyte activation antigen CD80) activates [this gene product] [BioGRID, CellChatDB, CellPhoneDB, HINT, HPRD, ICELLNET, InnateDB, IntAct, KEGG, KEGG-MEDICUS, LRdb, Lit-BM-17, NetPath, SPIKE, Wang, Wojtowicz2020, connectomeDB2020, iTALK; PMID 11279502, 23954143, 21530327, 31757674, 15610849, 20587542, 21982860, 7545666, 10583602, 21422170, 22437870, 11279501, 17145710, 17953528]
- FYN (Tyrosine-protein kinase Fyn) inhibits (majority of sources) or activates [this gene product] [BioGRID, HPRD, HPRD-phos, Lit-BM-17, PhosphoPoint, PhosphoSite, REACH, SIGNOR, SPIKE, Wang, iPTMnet, phosphoELM; PMID 9712716, 9973379, 10842319, 9813138, 25241761, 10694513, 16713569]
- LCK (Tyrosine-protein kinase Lck) inhibits (majority of sources) or activates [this gene product] [HPRD, HPRD-phos, PhosphoPoint, PhosphoSite, REACH, SIGNOR, SPIKE, Wang, iPTMnet, phosphoELM; PMID 9973379, 9712716, 10842319, 9813138, 9398332]
- TXK (Tyrosine-protein kinase TXK) activates [this gene product] [HPRD, HPRD-phos, PhosphoPoint, PhosphoSite, SIGNOR, Wang, dbPTM, iPTMnet, phosphoELM; PMID 9813138, 10842319, 9973379, 9175836]
- JAK2 (Tyrosine-protein kinase JAK2) activates [this gene product] [HPRD, HPRD-phos, PhosphoNetworks, PhosphoPoint, PhosphoSite, SIGNOR, Wang, iPTMnet, phosphoELM; PMID 10842319, 9813138, 9973379]
- ICOSLG (ICOS ligand) acts on [this gene product] [CellChatDB, Cellinker, ICELLNET, Wojtowicz2020, connectomeDB2020; PMID 32589946, 21530327]
- LYN (Tyrosine-protein kinase Lyn) acts on [this gene product] [HPRD, PhosphoPoint; PMID 9712716]
- NFIA (Nuclear factor 1 A-type) acts on [this gene product] [SPIKE; PMID 18088253]
- Signalling regulators without a cited paper, each activates [this gene product]: FOXP3, NFATC2 [Wang]; MBOAT7 [KEGG]
- Signalling regulators without a cited paper, each inhibits [this gene product]: PDCD1 [Wang]
- FOXP3 (Forkhead box protein P3) induces transcription of [this gene product] [ExTRI, HTRIdb, NTNU.Curated; PMID 17028180, 18599122, 21654845, 20554955]
- FOXO1 (Forkhead box protein O1) induces transcription of [this gene product] [ExTRI, NTNU.Curated; PMID 21167754]
- LEF1 (Lymphoid enhancer-binding factor 1) induces transcription of [this gene product] [ARACNe-GTEx, ExTRI, NTNU.Curated, TRRUST, DoRothEA confidence D; PMID 16297665]
- MSC (Musculin) induces transcription of [this gene product] [TRRUST, DoRothEA confidence D; PMID 19561533]
- NFATC2 (Nuclear factor of activated T-cells, cytoplasmic 2) induces transcription of [this gene product] [ExTRI, HTRI, HTRIdb, DoRothEA confidence D; PMID 17785820]
- RUNX1 (Runt-related transcription factor 1) represses transcription of [this gene product] [Pavlidis2021; PMID 17377532]
- Small molecules without a cited paper, each acts on [this gene product]: 460612, 5284616, 5426, 5460769, 5865, 6918992, 9935639 [CancerDrugsDB]
- Phosphorylation at Tyr201 by TXK [HPRD, KEA, PhosphoSite, SIGNOR, dbPTM, phosphoELM; PMID 9813138, 10842319, 9973379, 9175836]; JAK2 [HPRD, KEA, PhosphoNetworks, PhosphoSite, SIGNOR, phosphoELM; PMID 10842319, 9813138, 9973379]; LCK [HPRD, KEA, PhosphoSite, SIGNOR, phosphoELM; PMID 9973379, 10842319, 9813138]; FYN [HPRD, KEA, PhosphoSite, SIGNOR, phosphoELM; PMID 9973379, 10842319, 9813138]
- Phosphorylation at Tyr218 by LCK [KEA, REACH, SIGNOR; PMID 9973379]; FYN [REACH, SIGNOR; PMID 9973379]
- Binding partners, no direction known: AP2M1 [BioGRID, HINT, HPRD, InnateDB, LMPID, Lit-BM-17, MPPI, SPIKE; PMID 11583591, 9812899, 16476059, 9200449, 9256472, 16713569]; CD247 [NetPath, SPIKE, Wang; PMID 9856951]; [this gene product] [HINT, HPRD, NetPath; PMID 11279501, 11279502, 21156796, 28484017, 28978021, 35925889, 7545666, 7807015, 9856951]; LRBA [HINT, IntAct; PMID 26206937, 33961781]; PIK3R1 [HINT, HPRD, IntAct, NetPath, SPIKE, Wang; PMID 33386150, 7807015, 9398332, 9813138]; PIK3R2 [NetPath, SPIKE, Wang; PMID 7807015, 9880255]; PPP2R5A [HPRD, Lit-BM-17; PMID 11994459]; STAT5A [HPRD, InnateDB; PMID 16476059]

Intercellular roles and location: adhesion, cell adhesion, cell surface, cell surface ligand, extracellular, intracellular, plasma membrane, plasma membrane transmembrane, receptor, transmembrane, transmembrane predicted
NetPath pathways: T Cell Receptor (TCR)
SignaLink pathways: T-cell receptor

Target: CTLA4
Identifier: P16410
Protein name: Cytotoxic T-lymphocyte protein 4